Curated chemical-gene interactions, Comparative Toxicogenomics Database
Organism: Homo sapiens

The compound results in increased expression of mRNA:
- ABCB1, CYP3A4 (PMID 33002526)

Interactions in context:
- the compound promotes the reaction [NR1I2 protein binds to ABCB1 promoter] (PMID 33002526)
- NR1I2 protein promotes the reaction [the compound results in increased expression of ABCB1 mRNA] (PMID 33002526)
- NR1I2 protein promotes the reaction [the compound results in increased expression of CYP3A4 mRNA] (PMID 33002526)
- the compound binds to and results in increased activity of NR1I2 protein (PMID 33002526)

Compound: indoleacetamide (MeSH C015950)
